Organism: Bos taurus
Type: enzyme
General function: Involved in sugar binding
Specific function: Lectin that functions as pattern receptor specific for beta-1,3-linked and beta-1,6-linked glucans, such as cell wall constituents from pathogenic bacteria and fungi. Necessary for the TLR2-mediated inflammatory response and for TLR2-mediated activation of NF-kappa-B. Enhances cytokine production in macrophages and dendritic cells. Mediates production of reactive oxygen species in the cell. Mediates phagocytosis of C.albicans conidia. Binds T-cells in a way that does not involve their surface glycans and plays a role in T-cell activation. Stimulates T-cell proliferation (By similarity).

Associated metabolites
Sucrose

Protein: C-type lectin domain family 7 member A (gene CLEC7A, UniProt Q49BZ4, BMDBP02063)